Candidate Homo sapiens genes, from OCR of the figure and alias matching: RHOD, MAPK14, MAPK9, MAPK10, MAPK11, MAPK13, RHOA, TGFB1, MAPK8, MAPK1, TGFB3, TGFB2, MAPK3, MAPK12, NFKB1

Caption: Downstream signaling pathways of the ANG1-7/Mas pathway in non-epithelial lung cell types. In lung fibroblasts (Left), ANG1-7/Mas protects against bleomycin-induced lung fibrosis by inhibiting the mitogen-activated protein kinase (MAPK)/NF-κB pathway. Fibroblast migration (middle) was prevented by inhibition of the RhoA/Rho kinase pathway. Ovalbumin-induced infiltration of lung tissues by eosinophils, lymphocytes and neutrophils (Right) were prevented by ANG1-7 through suppression of ERK1/2. Parentheses indicate key references. PM - plasma membrane.
Paper: Molecular and cellular mechanisms of the inhibitory effects of ACE-2/ANG1-7/Mas axis on lung injury. Indiwari Gopallawa, et al. Curr Top Pharmacol. ;18(1):71-80. PMC4487538, Figure 3
Pathway figure: Downstream signaling pathways of the ANG1-7/Mas pathway in non-epithelial lung cell types
